cytochrome c-type biogenesis protein NrfE
KEGG ortholog K04016
Symbol: nrfE

## Reactions catalysed
  Ammonia + 2 H2O + 6 Ferricytochrome c <=> Nitrite + 6 Ferrocytochrome c + 6 H+ (R05712)

## Functional classification
  KEGG Orthology (KO) > Not Included in Pathway or Brite > Unclassified: metabolism > Energy metabolism

## Genes in model organisms
  Escherichia coli K-12 MG1655: nrfE

## Cross-references
  COG: COG1138
